Pathway: betaine biosynthesis via choline pathway
Organism: Yersinia pestis bv. Antiqua (strain Antiqua)

Class: Amine and polyamine biosynthesis

Regulator: HTH-type transcriptional regulator BetI, gene betI (YPA_1075), UniProt Q1C930
  Function: Repressor involved in the biosynthesis of the osmoprotectant glycine betaine. It represses transcription of the choline transporter BetT and the genes of BetAB involved in the synthesis of glycine betaine (By similarity).

Sub-pathway: betaine aldehyde from choline (cytochrome c reductase route)
Step 1 of 1: Oxygen-dependent choline dehydrogenase, gene betA (YPA_1073), UniProt Q1C932, EC 1.1.99.1, 1.2.1.8
  choline + A = betaine aldehyde + AH2 [RHEA:17433]
  betaine aldehyde + NAD(+) + H2O = glycine betaine + NADH + 2 H(+) [RHEA:15305]
  Cofactors: FAD
  Function: Involved in the biosynthesis of the osmoprotectant glycine betaine. Catalyzes the oxidation of choline to betaine aldehyde and betaine aldehyde to glycine betaine at the same rate.
  Evidence for the pathway: by sequence model

Sub-pathway: betaine from betaine aldehyde
Step 1 of 1: Betaine aldehyde dehydrogenase, gene betB (YPA_1074), UniProt Q1C931, EC 1.2.1.8
  betaine aldehyde + NAD(+) + H2O => glycine betaine + NADH + 2 H(+) [RHEA:15305]
  Cofactors: K(+)
  Evidence for the pathway: by sequence model
